Reaction: hydrogencarbonate (MNXM1094693) [side 1] + (4E,15E)-bilirubin IXalpha C8-beta-D-glucuronoside (MNXM1103949) [side 2] + glutathione (MNXM490899) [side 1] = hydrogencarbonate (MNXM1094693) [side 2] + (4E,15E)-bilirubin IXalpha C8-beta-D-glucuronoside (MNXM1103949) [side 1] + glutathione (MNXM490899) [side 2]
Mass and charge balanced. Transport between compartments.
Compounds:
- hydrogencarbonate (MNXM1094693; chebi:17544), CHO3, charge -1, SMILES [H]OC(=O)[O-]
- (4E,15E)-bilirubin IXalpha C8-beta-D-glucuronoside (MNXM1103949; chebi:57767), C39H42N4O12, charge -2, SMILES C=CC1=C(C)/C(=C\C2=C(C)C(CCC(=O)[O-])=C(CC3=C(CCC(=O)O[C@@H]4O[C@H](C(=O)[O-])[C@@H](O)[C@H](O)[C@H]4O)C(C)=C(/C=C4/NC(=O)C(C)=C4C=C)N3)N2)NC1=O
- glutathione (MNXM490899; chebi:57925), C10H16N3O6S, charge -1, SMILES [NH3+][C@@H](CCC(=O)N[C@@H](CS)C(=O)NCC(=O)[O-])C(=O)[O-]

The same reaction in each source database:
- BiGG: Reduced glutathione [extracellular] + Bicarbonate [extracellular] + Bilirubin monoglucuronide [cytosol] = Reduced glutathione [cytosol] + Bicarbonate [cytosol] + Bilirubin monoglucuronide [extracellular]

Names: Resistance-Nodulation-Cell Division (RND)
EC numbers: 2.A.60.1.5
Source identifiers: BiGG r2202
MetaNetX MNXR106099
